Drug: Tolycaine hydrochloride (JAN)
KEGG drug D01878

Properties
  Formula: C15H22N2O3. HCl
  Exact mass: 314.1397
  Mol weight: 314.81

Efficacy
  Anesthetic (local)

Class
  Neuropsychiatric agent
  DG02030  Anesthetics
  DG01675  Local anesthetic
  DG01673  Amide type local anesthetic

Classification
  Drug groups > Neuropsychiatric agent > DG02030  Anesthetics > DG01675  Local anesthetic > DG01673  Amide type local anesthetic

Cross-references
  CAS: 7210-92-6
  PubChem: 7848940
  ChEBI: 32247
  LigandBox: D01878
  J-GLOBAL: J231.527K
